MNXR122434: equine arterivirus serine peptidase

Reaction: an [Equine arteritis virus RNA-directed RNA polymerase] + an [Equine arteritis virus helicase] + an [Equine arteritis virus non-structural protein 11] + an [Equine arteritis virus non-structural protein 12] = an [Equine arteritis virus replicase polyprotein 1a] + H2O
Not balanced or not checked.
Compounds:
- an [Equine arteritis virus RNA-directed RNA polymerase] (MNXM12281; metacycM:MONOMER-12965)
- an [Equine arteritis virus helicase] (MNXM12282; metacycM:MONOMER-12966)
- an [Equine arteritis virus non-structural protein 11] (MNXM12283; metacycM:MONOMER-12967)
- an [Equine arteritis virus non-structural protein 12] (MNXM12284; metacycM:MONOMER-12968)
- an [Equine arteritis virus replicase polyprotein 1a] (MNXM19438; metacycM:MONOMER-12960)
- H2O (WATER; mnx:WATER), H2O, charge 0, SMILES [H]O[H]
EC numbers: 3.4.21.114 (equine arterivirus serine peptidase)

The same reaction in each source database:
- MetaCyc RXN-8706: H2O + an [Equine arteritis virus replicase polyprotein 1a] => an [Equine arteritis virus non-structural protein 12] + an [Equine arteritis virus non-structural protein 11] + an [Equine arteritis virus RNA-directed RNA polymerase] + an [Equine arteritis virus helicase]
- ModelSEED rxn48278: H2O + MONOMER-12960 = MONOMER-12965 + MONOMER-12966 + MONOMER-12967 + MONOMER-12968
